Reaction: NADH (MNXM10) + 2 H(+) (MNXM1) + N-acetyl-D-glucosaminate (MNXM2262) = N-acetyl-D-glucosamine (MNXM1105935) + NAD(+) (MNXM8) + H2O (WATER)
Mass and charge balanced.

The same reaction in each source database:
- ModelSEED: H2O + NAD + N-Acetyl-D-glucosamine = NADH + 2 H+ + N-Acetyl-D-glucosaminate

Names: N-Acetyl-D-glucosamine:NAD+ 1-oxidoreductase; R01202; N-acetylhexosamine 1-dehydrogenase
EC numbers: 1.1.1.240 (N-acetylhexosamine 1-dehydrogenase)
Source identifiers: ModelSEED rxn00893
MetaNetX MNXR134257
